Pathway figure: Glycolysis orchestrates the behaviour of inflammatory cells
Paper: Glycolysis – a key player in the inflammatory response. Gonzalo Soto‐Heredero, et al. FEBS J. 2020 Aug;287(16):3350-3369. PMC7496292, F3
Text mining of the figure suggests these Homo sapiens genes: SLC2A1, PAEP

Caption: Glycolysis orchestrates the behaviour of inflammatory cells. Upon inflammation, immune cells are reprogrammed towards glycolysis, enhancing this pathway at the expense of OXPHOS and, in macrophages, disbalancing the TCA cycle. As a consequence, glycolysis and broken TCA cycle‐released metabolites such as lactate, citrate or succinate accumulate in immune cells promoting signalling, post‐translational and epigenetic modifications which drive the inflammatory response. Moreover, glycolytic intermediates fuel other pathways such as the PPP, which provides biosynthetic molecules, and the hexosamine one, which generates UDP‐GlcNAc for glycation reactions. Citr, citrate; Fum, fumarate; Gln, glutamine; Itac, itaconate; Lact, lactate; Pyr, pyruvate; Succ, succinate.
